ADAT1: innate immunity interactions
Curated in InnateDB. Organism: Homo sapiens.

ADAT1 interacts with ELAVL1 (physical association; ADAT1 rna). anti bait coimmunoprecipitation, epithelial cell, cervical cancer cell line, PMID 19322201